Automatic matches of the figure's words to Homo sapiens gene names (unchecked): CPD

Caption: The fk-J79 mutation affects sterol biosynthesis and an application of BRs does not rescue the fk-J79 mutant's defect in hypocotyl elongation. (A) A simplified schematic sterol biosynthetic pathway in Arabidopsis. Values below each compound represent endogenous levels (per gram fresh weight) in fk-J79 (top) and wild type (bottom). (nd) Not detected. (B) The wild-type and fk-J79 or det2 mutant seedlings 7 DAG, treated with (+) or without (−) 1 μm of brassinolide (BL).
Paper: A critical role of sterols in embryonic patterning and meristem programming revealed by the fackel mutants of Arabidopsis thaliana. Jyan-Chyun Jang, et al. Genes Dev. 2000 Jun 15;14(12):1485-1497. PMC316687, F6a
Pathway figure: A critical role of sterols in embryonic patterning and meristem programming revealed by the fackel mutants of Arabidopsis thaliana
